eel-1 (HECT-type E3 ubiquitin transferase)
Caenorhabditis elegans, UbiBrowser, known E3 ligase substrates

E3 family: HECT

Substrates (2):
- ogt-1 (UDP-N-acetylglucosamine--peptide N-acetylglucosaminyltransferase;protein O-GlcNAc transferase): PMID 30858176
- skn-1 (BZIP domain-containing protein;Protein skinhead-1): PMID 22199232
